A drug

[Properties]
- Formula: C3730H6063N1067O1166
- Exact mass: 84461.7936
- Mol weight: 84511.51
- Type: Peptide
- Sequence: GSDLGKKLLE AARAGQDDEV RELLKAGADV NAKDYFSHTP LHLAARNGHL KIVEVLLKAG ADVNAKDFAG KTPLHLAANE GHLEIVEVLL KAGADVNAQD IFGKTPADIA ADAGHEDIAE VLQKAAGSPT PTPTTPTPTP TTPTPTPTGS DLGKKLLEAA RAGQDDEVRE LLKAGADVNA KDYFSHTPLH LAARNGHLKI VEVLLKAGAD VNAKDFAGKT PLHLAANEGH LEIVEVLLKA GADVNAQDIF GKTPADIAAD AGHEDIAEVL QKAAGSPTPT PTTPTPTPTT PTPTPTGSDL GKKLLQAARA GQLDEVRELL KAGADVNAKD REGITPLHLA AQHGHLEIVE VLLKAGADVN AKDVWGRTPL HLAAWQGHLE IVEVLLKAGA DVNAKDLAGA TPLHVAALYG HLEIVEVLLK AGADVNAQDK SGKTPADLAA RAGHQDIAEV LQKAAGSPTP TPTTPTPTPT TPTPTPTGSD LGKKLLQAAR AGQLDEVREL LKAGADVNAK DREGKTPLHV AAQEGHLEIV EVLLKAGADV NAKDVWGRTP LHLAAWIGHL EIVEVLLKAG ADVNAKDVSG ATPLHAAALH GHLEIVEVLL NAGADVNAQD KSGKTPADLA ARAGHQDIAE VLQKAAGSPT PTPTTPTPTP TTPTPTPTGS DLGKKLLQAA RAGQLDEVRE LLKAGADVNA KDQEGITPLH VAAHQGHLEI VEVLLKAGAD VNAKDVWGRT PLHLAAWRGH LEIVEVLLKA GADVNAKDHA GATPLHAAAL SGHLEIVEVL LKAGADVNAQ DKSGKTPADL AARAGHQDIA EVLQAA

[Efficacy]
- Antiviral

[Targets]
- SARS-CoV-2 spike glycoprotein

[Pathways of the targets]
- Viral genome structure (ko03230)
- Coronavirus disease (ko05171)

[Class]
- Antiviral
- DG03174  Anti-SARS-CoV-2 agent

Name of this drug: Ensovibep (INN)
KEGG drug D12406
Also called: Ensovibep (genetical recombination) (JAN)

[Classification]
- Drug groups > Antiviral > DG03174  Anti-SARS-CoV-2 agent
- Antimicrobials > Antivirals > Entry, fusion or uncoating inhibitor > Coronavirus spike protein

[Comment]
- ankyrin repeat

[Cross-references]
- CAS: 2451126-06-8
- PubChem: 497620819
